EC 4.2.3.5: chorismate synthase (BRENDA) (part 1 of 2)
Reaction: 5-O-(1-carboxyvinyl)-3-phosphoshikimate = chorismate + phosphate
Class: Lyases > Carbon-oxygen lyases > Acting on phosphates
Synonyms: 5-enolpyruvylshikimate-3-phosphate phospholyase, chorismate synthetase, EC 4.6.1.4, VEG216, Vegetative protein 216, CS, CS1, CS2, chorismate synthase, 5-O-(1-carboxyvinyl)-3-phosphoshikimate phosphate lyase, MtCS, aroF, aroC, ARO2, Vlaro2
BRENDA pathways: chorismate metabolism
KEGG pathways: Biosynthesis of secondary metabolites; Phenylalanine, tyrosine and tryptophan biosynthesis
MetaCyc pathways: chorismate biosynthesis from 3-dehydroquinate

Protein:
- Bacillus subtilis, Escherichia coli, Neurospora crassa, Saccharomyces cerevisiae, Solanum lycopersicum, Staphylococcus aureus, Capnoides sempervirens, Euglena gracilis, Helicobacter pylori, Plasmodium falciparum, Streptococcus pneumoniae, Mycobacterium tuberculosis, Brucella suis, Salmonella enterica, Yersinia enterocolitica, Shigella flexneri, Tetrahymena thermophila, Toxoplasma gondii, Vitis vinifera, Xanthomonas oryzae pv. oryzae, Xanthomonas oryzae pv. oryzae KACC10859 [Hasan 1978a, White 1988, Gaertner 1987, Millar 1986, Hasan 1978b, Welch 1974, Gaertner 1973, Floss 1972, Morell 1967, Macheroux 1998, Bornemann 1995, Henstrand 1995a, Henstrand 1996, Goerlach 1993, Horsburgh 1996, Henstrand 1995b, Schaller 1991, Bornemann 1996, Schaller 1990, Ahn 2003, Bornemann 2000, Osborne 2000, Kitzing 2001, Kitzing 2004, Fitzpatrick 2001b]
- further papers [Macheroux 1999, Maclean 2003, Dias 2006, Rauch 2007, Fernandes 2007, Dias 2007, Zhou 2006, Ehammer 2007, Ely 2008, Rauch 2008, Song 2012, Slesareva 2017]
- cultivar Macigno; Cucumis melo [Cocetta 2018]
- methods of enzyme determination; Bacillus subtilis, Escherichia coli, Neurospora crassa [White 1978]
- pea; Pisum sativum [Mousdale 1986]
- tomato; Solanum lycopersicum [Braun 1996]
- aro-2 (Q12640); Neurospora crassa [Macheroux 1999]
- ARO2 (P28777); Saccharomyces cerevisiae [Quevillon-Cheruel 2004]
- aro2-1 (C8Z2I6); Verticillium longisporum [Singh 2010]
- AroC (O15864); Plasmodium falciparum [Tapas 2011]
- aroC (O66493); Aquifex aeolicus [Viola 2003]
- aroC (P0A2Y6); Streptococcus pneumoniae [Lawan 2014]
- aroC (P31104); Bacillus subtilis [Macheroux 1999]
- aroC (P56122); Helicobacter pylori [Ahn 2004]
- aroC (Q71Y87); Listeria monocytogenes, Listeria monocytogenes F2365 [Hossain 2015]
- aroC (Q9WYI2); Thermotoga maritima [Fitzpatrick 2001a]
- B5AAU3; Hordeum vulgare [Hu 2009]
- P27793; Capnoides sempervirens [Macheroux 1999]

Reaction and mechanism:
- 5-O-(1-carboxyvinyl)-3-phosphoshikimate = chorismate + phosphate (combination with diaphorase activity); Neurospora crassa [Gaertner 1987, Welch 1974]
- 5-O-(1-carboxyvinyl)-3-phosphoshikimate = chorismate + phosphate (combination with flavin reductase activity); Bacillus subtilis, Neurospora crassa, Saccharomyces cerevisiae, Euglena gracilis [Hasan 1978b, Henstrand 1995a, Henstrand 1996, Schaller 1991]
- 5-O-(1-carboxyvinyl)-3-phosphoshikimate = chorismate + phosphate (mechanism); Escherichia coli [Bornemann 1996]
- 5-O-(1-carboxyvinyl)-3-phosphoshikimate = chorismate + phosphate stereochemistry; Escherichia coli [Floss 1972]

Natural substrates and products:
- the dissociation constant for the S127A mutant protein is similar to that of the wild-type enzyme, whereas the replacement of S16 with alanine results in a slight increase of the dissociation constant; Neurospora crassa [Rauch 2008]
- 5-enolpyruvylshikimate 3-phosphate -> chorismate + phosphate; Mycobacterium tuberculosis, Neurospora crassa, Salmonella enterica, Yersinia enterocolitica, Brucella suis, Bacillus subtilis, Escherichia coli, Solanum lycopersicum, Plasmodium falciparum, Tetrahymena thermophila, Vitis vinifera, Toxoplasma gondii [Fernandes 2007, Dias 2007, Ehammer 2007]
- 5-enolpyruvylshikimate 3-phosphate <=> chorismate + phosphate (last enzyme of the shikimate pathway, catalyzes the anti-1,4-elimination of the 3-phosphate group and the C-(6proR) hydrogen from 5-enolpyruvylshikimate 3-phosphate; product: chorismate is a precursor for the biosynthesis of aromatic compounds); Neurospora crassa [Rauch 2008]
- 5-enolpyruvylshikimate-3-phosphate -> chorismate + phosphate; Streptococcus pneumoniae [Dias 2007]
- 5-O-(1-carboxyvinyl)-3-phosphoshikimate -> chorismate + phosphate; Cucumis melo, Escherichia coli, Saccharomyces cerevisiae, Listeria monocytogenes, Listeria monocytogenes F2365 [Cocetta 2018, Slesareva 2017, Hossain 2015]
- 5-O-(1-carboxyvinyl)-3-phosphoshikimate <=> chorismate + phosphate (seventh enzyme of the shikimate pathway, catalyzes the NADH- and FMN-dependent synthesis of chorismate, a precursor of aromatic amino acids, naphthoquinones, menaquinones, and mycobactins); Mycobacterium tuberculosis [Ely 2008]
- O5-(1-carboxyvinyl)-3-phosphoshikimate -> ?; Neurospora crassa, Pisum sativum, Escherichia coli, Saccharomyces cerevisiae [Gaertner 1987, Mousdale 1986, Macheroux 1998, Bornemann 1995, Henstrand 1996, Bornemann 1996]
- O5-(1-carboxyvinyl)-3-phosphoshikimate -> chorismate + phosphate; Helicobacter pylori [Ahn 2004]
- O5-(1-carboxyvinyl)-3-phosphoshikimate -> chorismate + phosphate (enzyme is involved in shikimate pathway); Plasmodium falciparum [Fitzpatrick 2001b]
- O5-(1-carboxyvinyl)-3-phosphoshikimate -> chorismate + phosphate (enzyme of the shikimate pathway); Escherichia coli, Neurospora crassa, Thermotoga maritima [Bornemann 2000, Fitzpatrick 2001a]
- O5-(1-carboxyvinyl)-3-phosphoshikimate -> chorismate + phosphate (last step in shikimate pathway); Neurospora crassa [Kitzing 2004]
- O5-(1-carboxyvinyl)-3-phosphoshikimate -> chorismate + phosphate (last step of shikimate pathway); Helicobacter pylori [Ahn 2003]
- O5-(1-carboxyvinyl)-3-phosphoshikimate -> chorismate + phosphate (seventh enzyme in shikimate pathway); Staphylococcus aureus, Escherichia coli, Saccharomyces cerevisiae, Euglena gracilis, Solanum lycopersicum, Bacillus subtilis, Capnoides sempervirens, Neurospora crassa [Macheroux 1999]
- O5-(1-carboxyvinyl)-3-phosphoshikimate -> chorismate + phosphate (seventh enzyme of shikimate pathway); Saccharomyces cerevisiae [Quevillon-Cheruel 2004]
- O5-(1-carboxyvinyl)-3-phosphoshikimate -> chorismate + phosphate (the enzyme catalyzes the final step of shikimate pathway); Streptococcus pneumoniae [Maclean 2003]

Substrates and products:
- enzyme has flavin reductase activity; Bacillus subtilis [Macheroux 1999]
- enzyme shows flavin reductase activity; Saccharomyces cerevisiae, Euglena gracilis, Neurospora crassa [Macheroux 1999]
- monofunctional enzyme that does not have an intrinsic ability to reduce the FMN cofactor; Thermotoga maritima [Fitzpatrick 2001a]
- monofunctional enzyme that does not possess an intrinsic flavin reductase activity; Plasmodium falciparum [Fitzpatrick 2001b]
- no flavin reductase activity; Staphylococcus aureus, Escherichia coli, Solanum lycopersicum, Capnoides sempervirens [Macheroux 1999]
- the enzyme also shows FMN:NADPH oxidoreductase activity; Neurospora crassa [Kitzing 2004]
- (6S)-6-fluoro-5-enolpyruvylshikimate 3-phosphate -> 6-fluorochorismate + phosphate (converion rate between 270 and 370 times slower than natural substrate conversion); Streptococcus pneumoniae [Dias 2007]
- (6S)-6-fluoro-5-enolpyruvylshikimate-3-phosphate -> 6-fluorochorismate + phosphate; Escherichia coli [Bornemann 1995]
- 5-enolpyruvylshikimate 3-phosphate -> chorismate + phosphate; Solanum lycopersicum, Neurospora crassa, Shigella flexneri [Braun 1996, Rauch 2007, Zhou 2006]
- FMN + NADPH -> ?; Neurospora crassa [Kitzing 2004]
- FMN + NADPH -> ? (recombinant enzyme has a diaphorase activity. NADPH binds in or near the substrate (O5-(1-carboxyvinyl)-3-phosphoshikimate) binding site, suggesting that NADPH binding to the enzyme is embedded in the general protein structure and a special NADPH binding domain is not required to generate the intrinsic oxidoreductase activity); Neurospora crassa [Kitzing 2001]
- O5-(1-carboxyvinyl)-3-phosphoshikimate -> chorismate + phosphate; Helicobacter pylori, Thermotoga maritima, Neurospora crassa, Saccharomyces cerevisiae, Plasmodium falciparum, Staphylococcus aureus, Escherichia coli, Euglena gracilis, Solanum lycopersicum, Bacillus subtilis, Capnoides sempervirens, Aquifex aeolicus, Streptococcus pneumoniae [Ahn 2003, Fitzpatrick 2001a, Kitzing 2001, Quevillon-Cheruel 2004, Kitzing 2004, Fitzpatrick 2001b, Macheroux 1999, Viola 2003, Maclean 2003]
- O5-(1-carboxyvinyl)-3-phosphoshikimate -> chorismate + phosphate (evidence for a radical mechanism); Escherichia coli [Osborne 2000]
- O5-(1-carboxyvinyl)-3-phosphoshikimate -> chorismate + phosphate (secondary beta deuterium kinetic isotope effect); Escherichia coli, Neurospora crassa [Bornemann 2000]
- O5-(1-carboxyvinyl)-3-phosphoshikimate => chorismate + phosphate (5-enolpyruvylshikimate 3-phosphate); Neurospora crassa, Pisum sativum, Escherichia coli, Saccharomyces cerevisiae [Gaertner 1987, Mousdale 1986, Macheroux 1998, Bornemann 1995, Henstrand 1996, Bornemann 1996]

Cofactors:
- no activity with 5-deaza-FMN; Escherichia coli [Osborne 2000]
- flavins (required, reduced forms e.g. FMN, FAD); Neurospora crassa, Bacillus subtilis, Escherichia coli, Saccharomyces cerevisiae, Staphylococcus aureus, Euglena gracilis, Solanum lycopersicum, Capnoides sempervirens [Gaertner 1987, Hasan 1978b, Welch 1974, Morell 1967, Macheroux 1998, Henstrand 1996, Horsburgh 1996, Schaller 1991, Braun 1996, Bornemann 1996, Schaller 1990]
- FMN; Mycobacterium tuberculosis, Neurospora crassa, Streptococcus pneumoniae, Salmonella enterica, Yersinia enterocolitica, Brucella suis, Shigella flexneri, Plasmodium falciparum [Fernandes 2007, Dias 2007, Zhou 2006, Tapas 2011]
- FMN (cofactor); Escherichia coli, Thermotoga maritima [Osborne 2000, Fitzpatrick 2001a]
- FMN (essential for catalytic activity); Neurospora crassa [Rauch 2007]
- FMN (reduced form); Mycobacterium tuberculosis [Ely 2008]
- FMN (reduced, the S16A/S127A double-mutant protein showy slightly weaker binding of the cofactor); Neurospora crassa [Rauch 2008]
- FMN (required); Bacillus subtilis, Escherichia coli, Solanum lycopersicum, Plasmodium falciparum, Tetrahymena thermophila, Vitis vinifera, Toxoplasma gondii [Ehammer 2007]
- FMNH2 (absolute requirement); Saccharomyces cerevisiae, Solanum lycopersicum [Quevillon-Cheruel 2004, Macheroux 1999]
- FMNH2 (absolute requirement for FMNH2, which is not consumed during the reaction); Neurospora crassa [Kitzing 2004]
- FMNH2 (absolute requirement, Km: 0.0048 mM); Staphylococcus aureus [Macheroux 1999]
- FMNH2 (absolute requirement, Km: 0.0125 mM); Bacillus subtilis [Macheroux 1999]
- FMNH2 (absolute requirement, Km: 37 nM); Capnoides sempervirens [Macheroux 1999]
- FMNH2 (absolute requirement, Km: 42 nM); Saccharomyces cerevisiae [Macheroux 1999]
- FMNH2 (absolute requirement, Km: 66 nM); Neurospora crassa [Macheroux 1999]
- FMNH2 (absolute requirement, Km: 76 nM); Euglena gracilis [Macheroux 1999]
- FMNH2 (required. The unique FMN-binding site is formed largely by a single subunit, with a small contribution from a neighboring subunit. The isoalloxazine ring of the bound FMN is significantly non-planar); Helicobacter pylori [Ahn 2004]
- NADPH (required); Neurospora crassa, Bacillus subtilis, Saccharomyces cerevisiae [Gaertner 1987, Hasan 1978b, Welch 1974, Henstrand 1996]

Metals and ions:
- Mg2+; Bacillus subtilis [Hasan 1978b]

Activators (+):
- light (stimulation); Euglena gracilis [Schaller 1991]

Inhibitors (-):
- (17beta)-17-(4-hydroxybenzoyl)androsta-3,5-diene-3-carboxylic acid; Listeria monocytogenes [Hossain 2015]
- (2E)-5,7-dihydroxy-2-[[4-(pyrrolidin-1-yl)phenyl]methylidene]-1-benzofuran-3(2H)-one; Listeria monocytogenes [Hossain 2015]
- (2E)-5,7-dihydroxy-2-[[4-(trifluoromethyl)phenyl]methylidene]-1-benzofuran-3(2H)-one; Listeria monocytogenes [Hossain 2015]
- (2E)-6,7-dihydroxy-2-([2-hydroxy-4-[(6-hydroxyhexyl)oxy]phenyl]methylidene)-1-benzofuran-3(2H)-one; Listeria monocytogenes [Hossain 2015]
- (3R,4R,5R)-5-(carboxymethoxy)-4-hydroxy-3-phosphonooxycyclohexene-1-carboxylic acid; Plasmodium falciparum [Tapas 2011]
- (3R,4S,5R)-4-hydroxy-3-[(2S)-1-hydroxy-1-oxo-2-phosphonooxypropan-2-yl]oxy-5-phosphonooxycyclohexene-1-carboxylic acid; Plasmodium falciparum [Tapas 2011]
- (3R,4S,5R)-5-(1-carboxyethoxy)-4-hydroxy-3-phosphonooxycyclohexene-1-carboxylic acid; Plasmodium falciparum [Tapas 2011]
- (3R,4S,5R)-5-[(1R)-1-carboxy-1-phosphonoethoxy]-4-hydroxy-3-phosphonooxycyclohexene-1-carboxylic acid; Plasmodium falciparum [Tapas 2011]
- (3R,4S,5S,6S)-5-(1-carboxyethenoxy)-6-fluoro-4-hydroxy-3-phosphonooxycyclohexene-1-carboxylic acid; Plasmodium falciparum [Tapas 2011]
- (6R)-6-fluoro-5-enoylpyruvylshikimate 3-phosphate (IC50 is 0.0005 mM when the enzyme is preincubated with the inhibitor, the IC50 is 0.25 mM when the enzyme is not preincubated with the inhibitor, inhibition is not absolutely irreversible); Escherichia coli [Osborne 2000]
- (6S)-6-fluoro-5-enolpyruvylshikimate 3-phosphate (competitive inhibitor); Neurospora crassa [Dias 2007]
- ([1,1'-biphenyl]-4-yl)(4-nitrophenyl)methanone; Listeria monocytogenes [Hossain 2015]
- 1-(naphthalen-2-yl)-2-[(6-nitro-1,3-benzothiazol-2-yl)sulfanyl]ethan-1-one; Listeria monocytogenes [Hossain 2015]
- 2-difluoro-[1-phosphonooxyethoxy]-4-hydroxy-3-phosphonooxycyclohexene-1-carboxylic acid; Plasmodium falciparum [Tapas 2011]
- 3,4-di(1H-indol-3-yl)-1H-pyrrole-2,5-dicarboxylic acid; Listeria monocytogenes [Hossain 2015]
- 4-[(E)-(5,7-dihydroxy-3-oxo-1-benzofuran-2(3H)-ylidene)methyl]benzoic acid; Listeria monocytogenes [Hossain 2015]
- 4-[7-(hydroxymethyl)-1-benzofuran-2-yl]-7-methyl-2-oxo-2H-1-benzopyran-6-yl furan-2-carboxylate; Listeria monocytogenes [Hossain 2015]
- 4-[8-(3-nitrophenyl)-1,7-naphthyridin-6-yl]benzoic acid; Listeria monocytogenes [Hossain 2015]
- 6-fluoro-2-(2'-fluoro[1,1'-biphenyl]-4-yl)-3-methylquinoline-4-carboxylic acid; Listeria monocytogenes [Hossain 2015]
- bathophenanthroline; Escherichia coli [Morell 1967]
- CHEMBL135212; Listeria monocytogenes [Hossain 2015]
- CHEMBL335859; Listeria monocytogenes [Hossain 2015]
- CHEMBL336282; Listeria monocytogenes [Hossain 2015]
- CHEMBL338732; Listeria monocytogenes [Hossain 2015]
- diethyl dicarbonate; Neurospora crassa [Kitzing 2004]
- dioxygen (inactivation); Neurospora crassa [Rauch 2007]
- Fe2+; Escherichia coli [Morell 1967]
- N-(2-benzoyl-3-methyl-1-benzofuran-6-yl)-4-(4-oxo-1,2,3-benzotriazin-3(4H)-yl)butanamide; Listeria monocytogenes [Hossain 2015]
- N-(3-chlorophenyl)-N-methyl-2-oxo-3-[(3,4,5-trimethyl-1H-pyrrol-2-yl)methyl]-2H-indole-5-sulfonamide; Listeria monocytogenes [Hossain 2015]
- N-[2-(4-methoxybenzoyl)-3-methyl-1-benzofuran-5-yl]-2-(4-oxo-1,2,3-benzotriazin-3(4H)-yl)acetamide; Listeria monocytogenes [Hossain 2015]
- N-[5-(1,1-dioxo-1lambda6,2-thiazolidin-2-yl)-1H-indazol-3-yl]-2-[4-(piperidin-1-yl)phenyl]acetamide; Listeria monocytogenes [Hossain 2015]
- O2 (activity only in anaerobic conditions); Streptococcus pneumoniae [Dias 2007]
- ZINC00602427; Listeria monocytogenes [Hossain 2015]
- ZINC01163259; Listeria monocytogenes [Hossain 2015]
- ZINC01587011; Listeria monocytogenes [Hossain 2015]
- ZINC03803450; Listeria monocytogenes [Hossain 2015]
- ZINC09708077; Listeria monocytogenes [Hossain 2015]
- ZINC13387711; Listeria monocytogenes [Hossain 2015]
- ZINC13681793; Listeria monocytogenes [Hossain 2015]
- ZINC13682976; Listeria monocytogenes [Hossain 2015]
- ZINC16052528; Listeria monocytogenes [Hossain 2015]
- ZINC20149031; Listeria monocytogenes [Hossain 2015]

Ki:
- 0.00000061461 mM for 4-[(E)-(5,7-dihydroxy-3-oxo-1-benzofuran-2(3H)-ylidene)methyl]benzoic acid (pH and temperature not specified in the publication); Listeria monocytogenes [Hossain 2015]
- 0.00000061461 mM for CHEMBL338732 (pH and temperature not specified in the publication); Listeria monocytogenes [Hossain 2015]
- 0.0000021 mM for (17beta)-17-(4-hydroxybenzoyl)androsta-3,5-diene-3-carboxylic acid (pH and temperature not specified in the publication); Listeria monocytogenes [Hossain 2015]
- 0.0000021 mM for ZINC03803450 (pH and temperature not specified in the publication); Listeria monocytogenes [Hossain 2015]
- 0.00000832 mM for 1-(naphthalen-2-yl)-2-[(6-nitro-1,3-benzothiazol-2-yl)sulfanyl]ethan-1-one (pH and temperature not specified in the publication); Listeria monocytogenes [Hossain 2015]
- 0.00000832 mM for ZINC01163259 (pH and temperature not specified in the publication); Listeria monocytogenes [Hossain 2015]
- 0.00001663 mM for N-[2-(4-methoxybenzoyl)-3-methyl-1-benzofuran-5-yl]-2-(4-oxo-1,2,3-benzotriazin-3(4H)-yl)acetamide (pH and temperature not specified in the publication); Listeria monocytogenes [Hossain 2015]
- 0.00001663 mM for ZINC13682976 (pH and temperature not specified in the publication); Listeria monocytogenes [Hossain 2015]
- 0.00001691 mM for 4-[8-(3-nitrophenyl)-1,7-naphthyridin-6-yl]benzoic acid (pH and temperature not specified in the publication); Listeria monocytogenes [Hossain 2015]
- 0.00001691 mM for ZINC00602427 (pH and temperature not specified in the publication); Listeria monocytogenes [Hossain 2015]
- 0.00002031 mM for N-[5-(1,1-dioxo-1lambda6,2-thiazolidin-2-yl)-1H-indazol-3-yl]-2-[4-(piperidin-1-yl)phenyl]acetamide (pH and temperature not specified in the publication); Listeria monocytogenes [Hossain 2015]
- 0.00002031 mM for ZINC20149031 (pH and temperature not specified in the publication); Listeria monocytogenes [Hossain 2015]
- 0.00002294 mM for 3,4-di(1H-indol-3-yl)-1H-pyrrole-2,5-dicarboxylic acid (pH and temperature not specified in the publication); Listeria monocytogenes [Hossain 2015]
- 0.00002294 mM for ZINC13387711 (pH and temperature not specified in the publication); Listeria monocytogenes [Hossain 2015]
- 0.00003099 mM for N-(2-benzoyl-3-methyl-1-benzofuran-6-yl)-4-(4-oxo-1,2,3-benzotriazin-3(4H)-yl)butanamide (pH and temperature not specified in the publication); Listeria monocytogenes [Hossain 2015]
- 0.00003099 mM for ZINC13681793 (pH and temperature not specified in the publication); Listeria monocytogenes [Hossain 2015]
- 0.00003336 mM for 4-[7-(hydroxymethyl)-1-benzofuran-2-yl]-7-methyl-2-oxo-2H-1-benzopyran-6-yl furan-2-carboxylate (pH and temperature not specified in the publication); Listeria monocytogenes [Hossain 2015]
- 0.00003336 mM for ZINC09708077 (pH and temperature not specified in the publication); Listeria monocytogenes [Hossain 2015]
- 0.00003732 mM for ([1,1'-biphenyl]-4-yl)(4-nitrophenyl)methanone (pH and temperature not specified in the publication); Listeria monocytogenes [Hossain 2015]
- 0.00003809 mM for 6-fluoro-2-(2'-fluoro[1,1'-biphenyl]-4-yl)-3-methylquinoline-4-carboxylic acid (pH and temperature not specified in the publication); Listeria monocytogenes [Hossain 2015]
- 0.00003809 mM for ZINC01587011 (pH and temperature not specified in the publication); Listeria monocytogenes [Hossain 2015]
- 0.000109 mM for (3R,4S,5R)-4-hydroxy-3-[(2S)-1-hydroxy-1-oxo-2-phosphonooxypropan-2-yl]oxy-5-phosphonooxycyclohexene-1-carboxylic acid (theoretical Ki value obtained using AUTODOCK software version 4, pH not specified in the publication, temperature not specified in the publication); Plasmodium falciparum [Tapas 2011]
- 0.000192 mM for (3R,4S,5R)-5-(1-carboxyethoxy)-4-hydroxy-3-phosphonooxycyclohexene-1-carboxylic acid (theoretical Ki value obtained using AUTODOCK software version 4, pH not specified in the publication, temperature not specified in the publication); Plasmodium falciparum [Tapas 2011]
- 0.000526 mM for (3R,4S,5R)-5-[(1R)-1-carboxy-1-phosphonoethoxy]-4-hydroxy-3-phosphonooxycyclohexene-1-carboxylic acid (theoretical Ki value obtained using AUTODOCK software version 4, pH not specified in the publication, temperature not specified in the publication); Plasmodium falciparum [Tapas 2011]
- 0.00061 mM for 2-difluoro-[1-phosphonooxyethoxy]-4-hydroxy-3-phosphonooxycyclohexene-1-carboxylic acid (theoretical Ki value obtained using AUTODOCK software version 4, pH not specified in the publication, temperature not specified in the publication); Plasmodium falciparum [Tapas 2011]
- 0.000815 mM for (3R,4S,5S,6S)-5-(1-carboxyethenoxy)-6-fluoro-4-hydroxy-3-phosphonooxycyclohexene-1-carboxylic acid (theoretical Ki value obtained using AUTODOCK software version 4, pH not specified in the publication, temperature not specified in the publication); Plasmodium falciparum [Tapas 2011]
- 0.00149 mM for (2E)-5,7-dihydroxy-2-[[4-(pyrrolidin-1-yl)phenyl]methylidene]-1-benzofuran-3(2H)-one (pH and temperature not specified in the publication); Listeria monocytogenes [Hossain 2015]
- 0.00149 mM for CHEMBL335859 (pH and temperature not specified in the publication); Listeria monocytogenes [Hossain 2015]
- 0.00179 mM for (3R,4R,5R)-5-(carboxymethoxy)-4-hydroxy-3-phosphonooxycyclohexene-1-carboxylic acid (theoretical Ki value obtained using AUTODOCK software version 4, pH not specified in the publication, temperature not specified in the publication); Plasmodium falciparum [Tapas 2011]
- 0.01207 mM for (2E)-6,7-dihydroxy-2-([2-hydroxy-4-[(6-hydroxyhexyl)oxy]phenyl]methylidene)-1-benzofuran-3(2H)-one (pH and temperature not specified in the publication); Listeria monocytogenes [Hossain 2015]
- 0.01207 mM for CHEMBL336282 (pH and temperature not specified in the publication); Listeria monocytogenes [Hossain 2015]
- 0.03584 mM for N-(3-chlorophenyl)-N-methyl-2-oxo-3-[(3,4,5-trimethyl-1H-pyrrol-2-yl)methyl]-2H-indole-5-sulfonamide (pH and temperature not specified in the publication); Listeria monocytogenes [Hossain 2015]
- 0.03584 mM for ZINC16052528 (pH and temperature not specified in the publication); Listeria monocytogenes [Hossain 2015]
- 0.03944 mM for (2E)-5,7-dihydroxy-2-[[4-(trifluoromethyl)phenyl]methylidene]-1-benzofuran-3(2H)-one (pH and temperature not specified in the publication); Listeria monocytogenes [Hossain 2015]
- 0.03944 mM for CHEMBL135212 (pH and temperature not specified in the publication); Listeria monocytogenes [Hossain 2015]

References:
[Hasan 1978a] Hasan, N.; Nester, E.W. Dehydroquinate synthase in Bacillus subtilis. An enzyme associated with chorismate synthase and flavin reductase (1978), J. Biol. Chem., 253, 4999-5004.
[White 1988] White, P.J.; Millar, G.; Coggins, J.R. The overexpression, purification and complete amino acid sequence of chorismate synthase from Escherichia coli K12 and its comparison with the enzyme from Neurospora crassa (1988), Biochem. J., 251, 313-322.
[Gaertner 1987] Gaertner, F.H. Chorismate synthase: A bifunctional enzyme in Neurospora crassa (1987), Methods Enzymol., 142, 362-366.
[White 1978] White, P.J.; Mousdale, D.M.; Coggins, J.R. A simple anaerobic assay for chorismate synthase (1978), Biochem. Soc. Trans., 15, 144-145.
[Mousdale 1986] Mousdale, D.M.; Coggins, J.R. Detection and subcellular localization of a higher plant chorismate synthase (1986), FEBS Lett., 205, 328-332.
[Millar 1986] Millar, G.; Anton, I.A.; Mousdale, D.M.; White, P.J.; Coggins, J.R. Cloning and overexpression of the Escherichia coli aroC gene encoding the enzyme chorismate synthase (1986), Biochem. Soc. Trans., 14, 262-263.
[Hasan 1978b] Hasan, N.; Nester, E.W. Purification and properties of chorismate synthase from Bacillus subtilis (1978), J. Biol. Chem., 253, 4993-4998.
[Welch 1974] Welch, G.R.; Cole, K.W.; Gaertner, F.H. Chorismate synthase of Neurospora crassa: A flavoprotein (1974), Arch. Biochem. Biophys., 165, 505-518.
[Gaertner 1973] Gaertner, F.H.; Cole, K.W. Properties of chorismate synthase in Neurospora crassa (1973), J. Biol. Chem., 248, 4602-4609.
[Floss 1972] Floss, H.G.; Onderka, D.K.; Carrol, M. Stereochemistry of the 3-deoxy-D-arabino-heptulosonate 7-phosphate synthetase reaction and the chorismate synthetase reaction (1972), J. Biol. Chem., 247, 736-744.
[Morell 1967] Morell, H.; Clark, M.J.; Knowles, P.F.; Sprinson, D.B. The enzymic synthesis of chorismic and prephenic acids from 3-enolpyruvylshikimic acid 5-phosphate (1967), J. Biol. Chem., 242, 82-90.
[Macheroux 1998] Macheroux, P.; Schoenbrunn, E.; Svergun, D.I.; Volkov, V.V.; Koch, M.H.J.; Bornemann, S.; Thorneley, R.N.F. Evidence for a major structural change in Escherichia coli chorismate synthase induced by flavin and substrate binding (1998), Biochem. J., 335, 319-327.
[Bornemann 1995] Bornemann, S.; Ramjees, M.K.; Balasurbramanian, S.; Abell, C.; Coggins, J.R.; Lowe, D.J.; Thorneley, R.N.F. Escherichia coli chorismate synthase catalyzes the conversion of (6S)-6-fluoro-5-enolpyruvylshikimate-3-phosphate to 6-fluorochorismate. Implications for the enzyme mechanism and the antimicrobial action of (6S)-6-fluoroshikimate (1995), J. Biol. Chem., 270, 22811-22815.
[Henstrand 1995a] Henstrand, J.M.; Amrhein, N.; Schmid, J. Cloning and characterization of a heterologously expressed bifunctional chorismate synthase/flavin reductase from Neurospora crassa (1995), J. Biol. Chem., 270, 20447-20452.
[Henstrand 1996] Henstrand, J.M.; Schaller, A.; Braun, M.; Amrhein, N.; Schmid, J. Saccharomyces cerevisiae chorismate synthase has a flavin reductase activity (1996), Mol. Microbiol., 22, 859-866.
[Goerlach 1993] Goerlach, J.; Schmid, J.; Amrhein, N. Differential expression of tomato (Lycopersicon esculentum L.) genes encoding shikimate pathway isoenzymes. II. Chorismate synthase (1993), Plant Mol. Biol., 23, 707-716.
[Horsburgh 1996] Horsburgh, M.J.; Foster, T.J.; Barth, P.T.; Coggins, J.R. Chorismate synthase from Staphylococcus aureus (1996), Microbiology, 142, 2943-2950.
[Henstrand 1995b] Henstrand, J.M.; Schmid, J.; Amrhein, N. Only the mature form of the plastidic chorismate synthase is enzymatically active (1995), Plant Physiol., 108, 1127-1132.
[Schaller 1991] Schaller, A.; van Afferden, M.; Windhofer, V.; Buelow, S.; Abel, G.; Schmid, J.; Amrhein, N. Purification and characterization of chorismate synthase from Euglena gracilis (1991), Plant Physiol., 97, 1271-1279.
[Braun 1996] Braun, M.; Henstrand, J.M.; Goerlach, J.; Amrhein, N.; Schmid, J. Enzymatic properties of chorismate synthase isozymes of tomato (Lycopersicon esculentum Mill.) (1996), Planta, 200, 64-70.
[Bornemann 1996] Bornemann, S.; Lowe, D.J.; Thorneley, R.N.F. The transient kinetics of Escherichia coli chorismate synthase: Substrate consumption, product formation, phosphate dissociation, and characterization of a flavin intermediate (1996), Biochemistry, 55, 9907-9916.
[Schaller 1990] Schaller, A.; Windhofer, V.; Amrhein, N. Purification of chorismate synthase from a cell culture of the higher plant Corydalis sempervirens Pers (1990), Arch. Biochem. Biophys., 282, 437-442.
[Ahn 2003] Ahn, H.J.; Yang, J.K.; Lee, B.I.; Yoon, H.J.; Kim, H.W.; Suh, S.W. Crystallization and preliminary X-ray crystallographic studies of chorismate synthase from Helicobacter pylori (2003), Acta Crystallogr. Sect. D, 59, 569-571.
[Bornemann 2000] Bornemann, S.; Theoclitou, M.E.; Brune, M.; Webb, M.R.; Thorneley, R.N.; Abell, C. A secondary beta deuterium kinetic isotope effect in the chorismate synthase reaction (2000), Bioorg. Chem., 28, 191-204.
[Osborne 2000] Osborne, A.; Thorneley, R.N.; Abell, C.; Bornemann, S. Studies with substrate and cofactor analogues provide evidence for a radical mechanism in the chorismate synthase reaction (2000), J. Biol. Chem., 275, 35825-35830.
[Fitzpatrick 2001a] Fitzpatrick, T.B.; Killer, P.; Thomas, R.M.; Jelesarov, I.; Amrhein, N.; Macheroux, P. Chorismate synthase from the hyperthermophile Thermotoga maritima combines thermostability and increased rigidity with catalytic and spectral properties similar to mesophilic counterparts (2001), J. Biol. Chem., 276, 18052-18059.
[Kitzing 2001] Kitzing, K.; Macheroux, P.; Amrhein, N. Spectroscopic and kinetic characterization of the bifunctional chorismate synthase from Neurospora crassa: evidence for a common binding site for 5-enolpyruvylshikimate 3-phosphate and NADPH (2001), J. Biol. Chem., 276, 42658-42666.
[Quevillon-Cheruel 2004] Quevillon-Cheruel, S.; Leulliot, N.; Meyer, P.; Graille, M.; Bremang, M.; Blondeau, K.; Sorel, I.; Poupon, A.; Janin, J.; van Tilbeurgh, H. Crystal structure of the bifunctional chorismate synthase from Saccharomyces cerevisiae (2004), J. Biol. Chem., 279, 619-625.
[Kitzing 2004] Kitzing, K.; Auweter, S.; Amrhein, N.; Macheroux, P. Mechanism of chorismate synthase. Role of the two invariant histidine residues in the active site (2004), J. Biol. Chem., 279, 9451-9461.
[Ahn 2004] Ahn, H.J.; Yoon, H.J.; Lee, B.2nd.; Suh, S.W. Crystal structure of chorismate synthase: a novel FMN-binding protein fold and functional insights (2004), J. Mol. Biol., 336, 903-915.
[Fitzpatrick 2001b] Fitzpatrick, T.; Ricken, S.; Lanzer, M.; Amrhein, N.; Macheroux, P.; Kappes, B. Subcellular localization and characterization of chorismate synthase in the apicomplexan Plasmodium falciparum (2001), Mol. Microbiol., 40, 65-75.
[Macheroux 1999] Macheroux, P.; Schmid, J.; Amrhein, N.; Schaller, A. A unique reaction in a common pathway. Mechanism and function of chorismate synthase in the shikimate pathway (1999), Planta, 207, 325-334.
[Viola 2003] Viola, C.M.; Saridakis, V.; Christendat, D. Crystal structure of chorismate synthase from Aquifex aeolicus reveals a novel beta alpha beta sandwich topology (2003), Proteins Struct. Funct. Bioinform., 54, 166-169.
[Maclean 2003] Maclean, J.; Ali, S. The structure of chorismate synthase reveals a novel flavin binding site fundamental to a unique chemical reaction (2003), Structure, 11, 1499-1511.
[Dias 2006] Dias, M.V.; Borges, J.C.; Ely, F.; Pereira, J.H.; Canduri, F.; Ramos, C.H.; Frazzon, J.; Palma, M.S.; Basso, L.A.; Santos, D.S.; de Azevedo, W.F., Jr. Structure of chorismate synthase from Mycobacterium tuberculosis (2006), J. Struct. Biol., 154, 130-143.
[Rauch 2007] Rauch, G.; Ehammer, H.; Bornemann, S.; Macheroux, P. Mutagenic analysis of an invariant aspartate residue in chorismate synthase supports its role as an active site base (2007), Biochemistry, 46, 3768-3774.
[Fernandes 2007] Fernandes, C.L.; Breda, A.; Santos, D.S.; Basso, L.A.; Souza, O.N. A structural model for chorismate synthase from Mycobacterium tuberculosis in complex with coenzyme and substrate (2007), Comput. Biol. Med., 37, 149-158.
[Dias 2007] Dias, M.V.; Ely, F.; Palma, M.S.; de Azevedo, W.F.; Basso, L.A.; Santos, D.S. Chorismate synthase: an attractive target for drug development against orphan diseases (2007), Curr. Drug Targets, 8, 437-444.
[Zhou 2006] Zhou, H.; Singh, N.J.; Kim, K.S. Homology modeling and molecular dynamics study of chorismate synthase from Shigella flexneri (2006), J. Mol. Graph. Model., 25, 434-441.
[Ehammer 2007] Ehammer, H.; Rauch, G.; Prem, A.; Kappes, B.; Macheroux, P. Conservation of NADPH utilization by chorismate synthase and its implications for the evolution of the shikimate pathway (2007), Mol. Microbiol., 65, 1249-1257.
[Ely 2008] Ely, F.; Nunes, J.E.; Schroeder, E.K.; Frazzon, J.; Palma, M.S.; Santos, D.S.; Basso, L.A. The Mycobacterium tuberculosis Rv2540c DNA sequence encodes a bifunctional chorismate synthase (2008), BMC Biochem., 9, 13.
[Rauch 2008] Rauch, G.; Ehammer, H.; Bornemann, S.; Macheroux, P. Replacement of two invariant serine residues in chorismate synthase provides evidence that a proton relay system is essential for intermediate formation and catalytic activity (2008), FEBS J., 275, 1464-1473.
[Singh 2010] Singh, S.; Braus-Stromeyer, S.A.; Timpner, C.; Tran, V.T.; Lohaus, G.; Reusche, M.; Knuefer, J.; Teichmann, T.; von Tiedemann, A.; Braus, G.H. Silencing of Vlaro2 for chorismate synthase revealed that the phytopathogen Verticillium longisporum induces the cross-pathway control in the xylem (2010), Appl. Microbiol. Biotechnol., 85, 1961-1976.
[Hu 2009] Hu, P.; Meng, Y.; Wise, R.P. Functional contribution of chorismate synthase, anthranilate synthase, and chorismate mutase to penetration resistance in barley-powdery mildew interactions (2009), Mol. Plant Microbe Interact., 22, 311-320.
[Tapas 2011] Tapas, S.; Kumar, A.; Dhindwal, S.; Preeti, S.; Kumar, P. Structural analysis of chorismate synthase from Plasmodium falciparum: A novel target for antimalaria drug discovery (2011), Int. J. Biol. Macromol., 49, 767-777.
[Lawan 2014] Lawan, N.; Ranaghan, K.; Manby, F.; Mulholland, A. Comparison of DFT and ab initio QM/MM methods for modelling reaction in chorismate synthase (2014), Chem. Phys. Lett., 608, 380-385.
[Song 2012] Song, E.S.; Park, Y.J.; Noh, T.H.; Kim, Y.T.; Kim, J.G.; Cho, H.; Lee, B.M. Functional analysis of the aroC gene encoding chorismate synthase from Xanthomonas oryzae pathovar oryzae (2012), Microbiol. Res., 167, 326-331.
[Cocetta 2018] Cocetta, G.; Spadafora, N.; Cavaiuolo, M.; Bulgari, R.; Rogers, H.; Spinardi, A.; Müller, C.; Ferrante, A. Effect of temperature and cut size on the volatile organic compound profile, and expression of chorismate synthase in fresh-cut melon (2018), Acta Hortic., 1194, 1175-1180 .
[Slesareva 2017] Slesareva, A.; Kuhn, L.; Doroshenko, V. Comparative analysis of mono- and bifunctional chorismate synthases in Escherichia coli cells capable and incapable of phenylalanine production (2017), Appl. Biochem. Microbiol., 53, 867-873 .
[Hossain 2015] Hossain, M.M.; Roy, P.K.; Mosnaz, A.T.; Shakil, S.K.; Hasan, M.M.; Prodhan, S.H. Structural analysis and molecular docking of potential ligands with chorismate synthase of Listeria monocytogenes a novel antibacterial drug target (2015), Indian J. Biochem. Biophys., 52, 45-59 .